Ligand: Anandamide
Organism: Mus musculus

Receptors in cell-cell communication lists:
- Cacna1g: listed by MEBOCOST; metabolite channel
- Cacna1h (Voltage-dependent T-type calcium channel subunit alpha-1H): listed by MEBOCOST; metabolite channel
- Cnr1 (Cannabinoid receptor 1): listed by MEBOCOST; metabolite receptor; PMID 17935697, 26900150
- Cnr2 (Cannabinoid receptor 2): listed by MEBOCOST; metabolite receptor; PMID 26900150, 20133390
- Gpr55 (G protein-coupled receptor 55): listed by MEBOCOST; metabolite receptor
- Trpv1 (Transient receptor potential cation channel subfamily V member 1): listed by MEBOCOST; metabolite receptor; channel; PMID 17935697, 29504066, 22568077, 17704831, 23573230, 17591864, 30243113, 22394688, 19647120, 14517174, 16107881